# prophage endopeptidase
KEGG ortholog K14744
Symbol: rzpD
EC: 3.4.-.-

[Functional classification]
- KEGG Orthology (KO) > Brite Hierarchies > Viral protein families > Viral proteins
- Viral proteins > dsDNA viruses (phages) > Other phage

[Genes in model organisms]
- Escherichia coli K-12 MG1655: rzpD

[References]
- Sanger F et al. Nucleotide sequence of bacteriophage lambda DNA. J Mol Biol 162:729-73 (1982) PMID:6221115
- Srividhya KV and Krishnaswamy S. Subclassification and targeted characterization of prophage-encoded two-component cell lysis cassette. J Biosci 32:979-90 (2007) doi:10.1007/s12038-007-0097-x
